EFCAB7: pathway-derived functional interactions
Reactome functional interaction network. Organism: Homo sapiens.

- EFCAB7 is acted on by [expression control] E2F4, GABPA.
- EFCAB7 is functionally linked, without direction, to [same complex, shared input] EVC, EVC2.
- EFCAB7 is functionally linked, without direction, to [same complex] IQCE.